hsa-miR-1199-5p
Mus musculus, miRTarBase

Content: experimentally tested microRNA to target interactions; genes are those of the organism named

Weak evidence from HITS-CLIP聽, PMID 24038734 (2):
Map4, Tnfrsf10b
